enabled by SCS7 Scer
GO-CAM causal activity model. Organism: Saccharomyces cerevisiae S288C.

Activities:
1. sphingolipid C4-monooxygenase activity, enabled by SCS7 [PMID 9353282]
   occurs in: membrane [PMID 9353282]
   part of: very long-chain fatty acid metabolic process [PMID 9353282]

Gene products: SCS7